Pathway figure: Altered signaling pathways and inhibitors
Paper: Current Trends in Targeted Therapies for Glioblastoma Multiforme. Fumiharu Ohka, et al. Neurol Res Int. 2012;2012:878425. PMC3317017, F4
Automatic matches of the figure's words to Homo sapiens gene names (unchecked): SHH, PTEN, EGFR, SMO, APC, NCSTN, NIN

Caption: Altered signaling pathways and inhibitors. Receptor tyrosine kinase (RTK), EGFR and platelet-derived growth factor receptor (PDGFR) are receptor tyrosine kinases (RTKs). In GBM, 40–60% of cases exhibit EGFR amplification and high EGFR protein expression levels. PDGFR is overexpressed at the transcriptional level. EGFR activation initiates signal transduction such as the PI3K/Akt pathway. EGFR variant III (EGFRvIII) is a constitutively activated mutation of EGFR, that is, expressed in approximately 25% of GBM cases but not in normal tissues; Sonic Hedgehog (SHH), SHH is a secreted protein critical for pattern formation in the central nervous system. SHH ligand binding to its receptors, patched homolog (PTCH) and smoothened homolog (SMO), leads to the activation of gliotactin (GLI) transcription factors that are translocated into the nuclease to regulate various cellular activities, including the maintenance of cell stemness, survival, and proliferation; NOTCH, The Notch pathway is initiated by the binding of transmembrane ligands on one cell to the notch receptors on an adjacent cell. This binding causes the γ-secretase-mediated proteolytic release of the Notch intracellular domain (NICD). Released NICD translocates into the nucleus and then turns CSL (a transcriptional factor) from a repressor to an activator, causing various effects; WNT, Wnt signals are divided into 2 different pathways: the canonical or WNT/β-catenin pathway is involved in cell fate determination and the noncanonical pathway is involved in the control of cell movement and tissue polarity []. Following the binding of Wnt protein to a receptor complex comprising Frizzleds/low-density lipoprotein receptor-related protein (Fz/LRP), cytoplasmic disheveled (Dvl) is phosphorylated. The phosphorylation of Dvl inhibits the activity of glycogen synthase kinase-3β (GSK-3β), elevating nonphosphorylated β-catenin levels in the cytoplasm. β-Catenin translocates into the nucleus and forms a complex with members of the T-cell transcription factor (TCF)/lymphoid enhancer-binding factor (LEF) family of transcription factors.
